Pathway figure: Key metabolic pathways impacted across lactation stages and their role in milk synthesis and neonatal development
Paper: Small metabolites vary in sow milk across the course of lactation, while moringa supplementation and cooling sows exposed to heat stress conditions have limited effects. Leriana Garcia Reis, et al. Transl Anim Sci. 2026;10(NA). PMC12965741, F3
Possible Homo sapiens genes, matched automatically to the figure's text: MTOR

Caption: Key metabolic pathways impacted across lactation stages and their role in milk synthesis and neonatal development. The most consistently impacted metabolic pathways across all comparisons, highlighting their role in lactation and neonatal development. Phenylalanine, tyrosine and tryptophan biosynthesis, starch and sucrose metabolism, galactose metabolism, and alanine, aspartate and glutamate metabolism emerged as key pathways influenced by changes in metabolite levels. a) Metabolites increased on D0 compared to D3 were linked to pathways essential for milk protein synthesis and gut development, particularly alanine, aspartate and glutamate metabolism and phenylalanine, tyrosine and tryptophan biosynthesis. b) Metabolites increased on day 3 compared to D0 (D3) and c) day 14 (D14) compared to D3 were primarily associated with enhanced milk protein synthesis, milk yield, lactose and fatty acid synthesis, and neonatal intestinal growth and function. These findings showed the dynamic metabolic adaptations occurring in the mammary gland to support both milk production and neonatal nutritional demands throughout early lactation
